Transcripts regulating the mammalian cell cycle are up-regulated in the proliferative-phase endometrial epithelium
Genomic Profiling of MicroRNAs and Messenger RNAs Reveals Hormonal Regulation in MicroRNA Expression in Human Endometrium. Satu Kuokkanen, et al. Biol Reprod. 2010 Apr;82(4):791-801. PMC2842492, F2

Transcripts regulating the mammalian cell cycle are up-regulated in the proliferative-phase endometrial epithelium. Genes with a greater than 2-fold increase in transcript abundance with P < 0.05 in the late proliferative-phase samples compared with the midsecretory-phase samples from the human genome U133 Plus 2.0 arrays are indicated in purple boxes and represent 38 up-regulated genes. Green and white boxes indicate cell cycle genes that showed no differential expression between the late proliferative-phase samples compared with the midsecretory-phase samples. The diagram is based on the cell cycle pathway in the KEGG pathway database [, ].

Candidate Homo sapiens genes, from OCR of the figure and alias matching: ATR, MDM2, BUB1, ATM, BUB3, MPST, SMAD3, SMAD4, SKP2, CDC20, PCNA, CDC25A, CDK6, CDK4, CDK2, CDK1, APC, MYT1, CDC7, ORC2, ORC3
